probable dihydrodipicolinate synthetase (PA0223)

Organism: Pseudomonas aeruginosa PAO1
Location: Cytoplasmic
General function: metabolic process
Specific function: catalytic activity, lyase activity